MNXR148245: L-glycol:NADP+ oxidoreductase

Reaction: an L-glycol (MNXM3038) + NADP(+) (MNXM5) = a 2-hydroxycarbonyl (MNXM733550) + NADPH (MNXM738702)
Not balanced or not checked.
Compounds:
- an L-glycol (MNXM3038; chebi:27636), C2H5O2*, charge 0, SMILES [*][C@@H](O)CO
- NADP(+) (MNXM5; chebi:58349), C21H25N7O17P3, charge -3, SMILES NC(=O)C1=CC=C[N+]([C@@H]2O[C@H](COP(=O)([O-])OP(=O)([O-])OC[C@H]3O[C@@H](N4C=NC5=C4N=CN=C5N)[C@H](OP(=O)([O-])[O-])[C@@H]3O)[C@@H](O)[C@H]2O)=C1
- a 2-hydroxycarbonyl (MNXM733550; chebi:52501), C2H3O2*, charge 0, SMILES [*]C(=O)CO
- NADPH (MNXM738702; chebi:57783), C21H26N7O17P3, charge -4, SMILES NC(=O)C1=CN([C@@H]2O[C@H](COP(=O)([O-])OP(=O)([O-])OC[C@H]3O[C@@H](N4C=NC5=C4N=CN=C5N)[C@H](OP(=O)([O-])[O-])[C@@H]3O)[C@@H](O)[C@H]2O)C=CC1
EC numbers: 1.1.1.185 (L-glycol dehydrogenase)

The same reaction in each source database:
- KEGG R03585 (L-glycol:NADP+ oxidoreductase): L-Glycol + NADP+ <=> 2-Hydroxycarbonyl compound + NADPH + H+
- Rhea 10324: an L-glycol + NADP(+) = a 2-hydroxycarbonyl + NADPH + H(+)
